ERBB2IP: innate immunity interactions
Curated in InnateDB. Organism: Homo sapiens.

ACTN1 physically interacts with ERBB2IP (physical interaction). peptide array, PMID 15123239; unspecified method, PMID 15123239
ARVCF physically interacts with ERBB2IP (physical interaction). peptide array, PMID 15123239; pull down, PMID 11821434; unspecified method, PMID 15123239
BCR physically interacts with ERBB2IP (physical interaction). peptide array, PMID 15123239; gst pull down, kidney cell line, PMID 15123239; coimmunoprecipitation, epithelial cell, gastric cancer cell line, PMID 15123239; unspecified method, PMID 15123239
CTSG physically interacts with ERBB2IP (physical interaction). peptide array, PMID 15123239; unspecified method, PMID 15123239
Complex of 3 interactors (physical association). anti bait coimmunoprecipitation, monocyte, peripheral blood, PMID 18684957
Complex of 3 interactors (physical association). anti tag coimmunoprecipitation, kidney cell line, PMID 12370826
ERBB2 physically interacts with ERBB2IP (physical interaction). coimmunoprecipitation, epithelial cell, breast adenocarcinoma cell line, PMID 18316330; two hybrid, PMID 11278603; pull down, PMID 11278603; pull down, PMID 10878805
ERBB2IP interacts with NOD2 (physical association). coimmunoprecipitation, epithelial cell, cervical cancer cell line, PMID 19266573; tandem affinity purification, monocyte, peripheral blood, PMID 19853919; anti bait coimmunoprecipitation, monocyte, peripheral blood, PMID 18684957
ERBB2IP physically interacts with ABCA1 (physical interaction). peptide array, PMID 15123239; unspecified method, PMID 15123239
ERBB2IP physically interacts with ABCC4 (physical interaction). peptide array, PMID 15123239; unspecified method, PMID 15123239
ERBB2IP physically interacts with ABR (physical interaction). peptide array, PMID 15123239; unspecified method, PMID 15123239
ERBB2IP physically interacts with ACTN2 (physical interaction). peptide array, PMID 15123239; unspecified method, PMID 15123239
ERBB2IP physically interacts with ACVR2A (physical interaction). peptide array, PMID 15123239; unspecified method, PMID 15123239
ERBB2IP physically interacts with ACVR2B (physical interaction). peptide array, PMID 15123239; unspecified method, PMID 15123239
ERBB2IP physically interacts with AGTR2 (physical interaction). peptide array, PMID 15123239; unspecified method, PMID 15123239
ERBB2IP physically interacts with APC (physical interaction). peptide array, PMID 15123239; two hybrid, PMID 20936779; unspecified method, PMID 15123239
ERBB2IP physically interacts with ARHGEF7 (physical interaction). peptide array, PMID 15123239; unspecified method, PMID 15123239
ERBB2IP physically interacts with ATP2B1 (physical interaction). peptide array, PMID 15123239; unspecified method, PMID 15123239
ERBB2IP physically interacts with ATP2B2 (physical interaction). peptide array, PMID 15123239; unspecified method, PMID 15123239
ERBB2IP physically interacts with ATP2B4 (physical interaction). peptide array, PMID 15123239; unspecified method, PMID 15123239
ERBB2IP physically interacts with BANF1 (physical interaction). peptide array, PMID 15123239; unspecified method, PMID 15123239
ERBB2IP physically interacts with CASK (physical interaction). peptide array, PMID 15123239; unspecified method, PMID 15123239
ERBB2IP physically interacts with COPB1 (physical interaction). peptide array, PMID 15123239; unspecified method, PMID 15123239
ERBB2IP physically interacts with CTNNB1 (physical interaction). peptide array, PMID 15123239; unspecified method, PMID 15123239
ERBB2IP physically interacts with FOXO3 (physical interaction). peptide array, PMID 15123239; unspecified method, PMID 15123239
ERBB2IP physically interacts with GRIN2C (physical interaction). peptide array, PMID 15123239; pull down, PMID 11278603; unspecified method, PMID 15123239
ERBB2IP physically interacts with GUCY1A2 (physical interaction). peptide array, PMID 15123239; unspecified method, PMID 15123239
ERBB2IP physically interacts with KCNA4 (physical interaction). peptide array, PMID 15123239; pull down, PMID 11278603; unspecified method, PMID 15123239
ERBB2IP physically interacts with LAMB1 (physical interaction). peptide array, PMID 15123239; unspecified method, PMID 15123239
ERBB2IP physically interacts with LMO1 (physical interaction). peptide array, PMID 15123239; unspecified method, PMID 15123239
ERBB2IP physically interacts with LRRC1 (physical interaction). gst pull down, PMID 11440998; coimmunoprecipitation, epithelial cell, colorectal adenocarcinoma cell line, PMID 11440998; pull down, PMID 11440998
ERBB2IP physically interacts with MAP4 (physical interaction). peptide array, PMID 15123239; unspecified method, PMID 15123239
ERBB2IP physically interacts with MCC (physical interaction). peptide array, PMID 15123239; unspecified method, PMID 15123239
ERBB2IP physically interacts with MEF2A (physical interaction). peptide array, PMID 15123239; unspecified method, PMID 15123239
ERBB2IP physically interacts with MPP1 (physical interaction). peptide array, PMID 15123239; unspecified method, PMID 15123239
ERBB2IP physically interacts with MPP2 (physical interaction). peptide array, PMID 15123239; unspecified method, PMID 15123239
ERBB2IP physically interacts with MPP3 (physical interaction). peptide array, PMID 15123239; unspecified method, PMID 15123239
ERBB2IP physically interacts with NOD2 (physical interaction). mass spectrometry studies of complexes, kidney cell line, PMID 16203728; two hybrid, PMID 16203728; anti tag coimmunoprecipitation, kidney cell line, PMID 16203728; coimmunoprecipitation, epithelial cell, colorectal adenocarcinoma cell line, PMID 16203728; two hybrid, PMID 16714539; anti tag coimmunoprecipitation, kidney cell line, PMID 16714539
ERBB2IP physically interacts with NR2E1 (physical interaction). peptide array, PMID 15123239; unspecified method, PMID 15123239
ERBB2IP physically interacts with SCN4A (physical interaction). peptide array, PMID 15123239; unspecified method, PMID 15123239
ERBB2IP physically interacts with SLC5A5 (physical interaction). peptide array, PMID 15123239; unspecified method, PMID 15123239
ERBB2IP physically interacts with SLC5A6 (physical interaction). peptide array, PMID 15123239; unspecified method, PMID 15123239
ERBB2IP physically interacts with SLC6A12 (physical interaction). peptide array, PMID 15123239; unspecified method, PMID 15123239
ERBB2IP physically interacts with SMAD2 (physical interaction). anti tag coimmunoprecipitation, kidney cell line, PMID 17591701; gst pull down, PMID 17591701; coimmunoprecipitation, keratinocyte, keratinocyte cell line, PMID 17591701; pull down, PMID 12650946; pull down, PMID 17591701
ERBB2IP physically interacts with SMAD3 (physical interaction). anti tag coimmunoprecipitation, kidney cell line, PMID 17591701; gst pull down, PMID 17591701; coimmunoprecipitation, keratinocyte, keratinocyte cell line, PMID 17591701; two hybrid, PMID 12650946; pull down, PMID 12650946; pull down, PMID 17591701
ERBB2IP physically interacts with VIPR2 (physical interaction). peptide array, PMID 15123239; unspecified method, PMID 15123239
HRAS physically interacts with ERBB2IP (physical interaction). anti tag coimmunoprecipitation, kidney cell line, PMID 12379659; coimmunoprecipitation, epithelial cell, breast adenocarcinoma cell line, PMID 12379659
KCNA5 physically interacts with ERBB2IP (physical interaction). peptide array, PMID 15123239; unspecified method, PMID 15123239
MAPK12 physically interacts with ERBB2IP (physical interaction). peptide array, PMID 15123239; unspecified method, PMID 15123239
PKP4 physically interacts with ERBB2IP (physical interaction). two hybrid, PMID 16203728; pull down, PMID 12047349; two hybrid, PMID 12047349; two hybrid, PMID 11711544; pull down, PMID 11821434; pull down, PMID 11711544
SMAD2 interacts with ERBB2IP (physical association). tandem affinity purification, keratinocyte, keratinocyte cell line, PMID 18729074; affinity chromatography technology, PMID 18003620; affinity chromatography technology, PMID 17591701; affinity chromatography technology, PMID 18729074
SMAD3 interacts with ERBB2IP (physical association). tandem affinity purification, keratinocyte, keratinocyte cell line, PMID 18729074; affinity chromatography technology, PMID 18003620; affinity chromatography technology, PMID 18729074; affinity chromatography technology, PMID 17591701